C030010C08Rik (MGI:MGI:1924579)
GO-CAM causal activity model. Organism: Mus musculus.

Annotated activities:
- C030010C08Rik has no recorded molecular function [GO_REF:0000015]
- C030010C08Rik has no recorded biological process [GO_REF:0000015]
Other statements:
- C030010C08Rik (located in mitochondrion) [PMID 18614015]